Causal activity model. Organism: Danio rerio.

1. activity of cldn7b [PMID 31887432]
   is causally upstream of or within cilium assembly [PMID 31887432]
2. activity of cldn7b [PMID 31887432]
   is causally upstream of or within establishment of epithelial cell apical/basal polarity [PMID 31887432]
3. activity of cldn7b [PMID 31887432]
   is causally upstream of or within pronephros development [PMID 31887432]
4. activity of cldn3c [PMID 31887432]
   is causally upstream of or within cilium assembly [PMID 31887432]
5. activity of cldn3c [PMID 31887432]
   is causally upstream of or within pronephros development [PMID 31887432]
6. activity of cldn3c [PMID 31887432]
   is causally upstream of or within establishment of epithelial cell apical/basal polarity [PMID 31887432]

Gene products: cldn3c, cldn7b

Model: cilium assembly enabled by cldn7b Drer